glycolaldehyde
Mus musculus, Comparative Toxicogenomics Database, MeSH C010972

Glycolaldehyde results in increased degradation of protein:
- Abca1 (PMID 15983222)

Interactions in context:
- glycolaldehyde inhibits the reaction [ABCA1 protein binds to APOA1 protein] (PMID 15983222)
